Cytotoxicity leading to renal tubular adenomas and carcinomas
Organism: Homo sapiens. WikiPathways WP5667.
Classified as: kidney disease pathway; nephron tubule epithelial cell; kidney tubule cell

Molecular Adverse Outcome Pathway for AOP 116, "Cytotoxicity leading to renal tubular adenomas and carcinomas (in male rat) ". Key Event nodes and the relationships between them are from AOP-Wiki RDF 97191db (2026-08-01); the green pathway nodes are the molecular pathways mapped to each Key Event and approved in the molAOP Builder (snapshot 2026-08-13). The source AOP was developed in a non-human species; the mapped molecular pathways are human.

Steps of the pathway (the order is not curated; it follows the arrows of the diagram):
1. KE783: Increase, Cytotoxicity (tubular epithelial cells) -- [Apoptosis modulation and signaling]
2. KE783: Increase, Cytotoxicity (tubular epithelial cells) -- [Regucalcin in proximal tubule epithelial kidney cells]
3. KE783: Increase, Cytotoxicity (tubular epithelial cells) leads to KE710: Increase, Regenerative cell proliferation (tubular epithelial cells)
4. KE710: Increase, Regenerative cell proliferation (tubular epithelial cells) -- [Hallmark of cancer: sustaining proliferative signaling]
5. KE710: Increase, Regenerative cell proliferation (tubular epithelial cells) leads to KE784: Increase, Hyperplasia (tubular epithelial cells)
6. KE784: Increase, Hyperplasia (tubular epithelial cells) -- [Hallmark of cancer: sustaining proliferative signaling]
7. KE784: Increase, Hyperplasia (tubular epithelial cells) leads to KE713: Increase, Adenomas/carcinomas (renal tubular)

Linked pathways: Hallmark of cancer: sustaining proliferative signaling; Apoptosis modulation and signaling; Regucalcin in proximal tubule epithelial kidney cells
Notes on components:
- [Hallmark of cancer: sustaining proliferative signaling]: molAOP Builder mapping: medium confidence, responsive connection; assessment relationship=responsive, basis=likely, specificity=includes, coverage=minor; approved 2026-08-11T11:49:31.969712
- [Apoptosis modulation and signaling]: molAOP Builder mapping: medium confidence, responsive connection; assessment relationship=responsive, basis=possible, specificity=includes, coverage=keysteps; approved 2026-08-11T12:28:23.053930
- [Hallmark of cancer: sustaining proliferative signaling]: molAOP Builder mapping: medium confidence, responsive connection; assessment relationship=responsive, basis=possible, specificity=includes, coverage=keysteps; approved 2026-08-11T11:47:26.954980
- [Regucalcin in proximal tubule epithelial kidney cells]: molAOP Builder mapping: medium confidence, responsive connection; assessment relationship=responsive, basis=likely, specificity=includes, coverage=minor; approved 2026-08-13T12:25:01.826515
References:
- Martens M et al. (2022) Providing Adverse Outcome Pathways from the AOP-Wiki in a Semantic Web Format to Increase Usability and Accessibility of the Content Appl In Vitro Toxicol. PMID 35388368
- Martens M et al. (2018) Introducing WikiPathways as a Data-Source to Support Adverse Outcome Pathways for Regulatory Risk Assessment of Chemicals and Nanomaterials Front Genet. PMID 30622555